TOM20 (SGD:S000003314)
GO-CAM causal activity model. Organism: Saccharomyces cerevisiae S288C.

Annotated activities:
- TOM20 acts in protein import into mitochondrial matrix [PMID 9774667]
- TOM20 acts in tRNA import into mitochondrion [PMID 7837265]
- TOM20 has obsolete mitochondrion targeting sequence binding [PMID 9252394]
Other statements:
- TOM20 (contributes to transmembrane protein transporter activity) [PMID 8132642]
- TOM20 (located in mitochondrial outer membrane) [PMID 16689936]
- TOM20 (located in mitochondrion) [PMID 24769239]
- TOM20 (part of mitochondrial outer membrane translocase complex) [PMID 9774667]